Intracellular modulators of the SMAD signaling pathway
TGFβ superfamily signaling regulators are differentially expressed in the developing and adult mouse testis. Catherine Itman, et al. Spermatogenesis. 2011 Jan-Mar;1(1):63-72. PMC3158643, F1

(A) Intracellular modulators of the SMAD signaling pathway. The binding of a dimeric TGFβ superfamily ligand (e.g., TGFβ, activin or BMP) to its respective type I and type II receptors at the cell surface initiates phosphorylation of R-SMADs (SMAD2 and SMAD3 in the case of activins and TGFβ and SMAD1, SMAD5 and SMAD8 in response to BMPs). Phosphorylated R-SMADs complex with Co-SMAD4, accumulate in the nucleus and, in association with other transcriptional co-regulators, drive or repress target gene expression. TGFβ superfamily members can also activate the mitogen-activated protein kinases ERK1/2, p38 and JNK. SMAD2/3-mediated signaling is enhanced by the endosomal proteins HGS (hepatocyte growth factor-regulated tyrosine kinase substrate) and ZFYVE9 zinc finger FYVE domain containing 9 protein (the murine homologue of human SARA). SMURF1 and SMURF2 are E3 ubiquitin ligases that cause proteosomal degradation of activated receptors (in conjunction with the inhibitory SMAD7) and of SMAD2 and SMAD3, thereby downregulating activin/TGFβ signaling. MAN1 and NET25 localize to the inner nuclear membrane. MAN1 (Lemd3) antagonizes activin/TGFβ/BMP signaling by sequestering SMAD2/3 and SMAD1/5 away from chromatin binding. NET25 (Lemd2) is a truncated form of MAN1 that is unable to bind SMAD proteins but which is a potent inhibitor of mitogen activated protein kinases (MAPKs). Production of one or more of these modulators has the potential to selectively influence the capacity of a cell to respond to one or more TGFβ superfamily ligands. (B–D) Differential expression of genes encoding related TGFβ superfamily signaling modulators during mouse testis development, as determined by Affymetrix microarray. (B) Transcript levels of the endosome-localized HGS, (C) Smurf1 and Smurf2 and (D) Man1 and Net25 exhibit distinct profiles corresponding to progressive changes in the cellular populations throughout the first wave of spermatogenesis. Man1 transcript levels are highest between days 18 and 21, concordant with the prevalence of spermatocytes while Hgs and Net25 levels peak around day 26–35, when round spermatids predominate. Data are compiled from Schultz et al. 2003 and Shima et al. 2004 (Hgs: GDS605; Smurf1 and Smurf2: GDS606; Man1 and Net25: GDS409, available at www.ncbi.nlm.nih.gov/geo). Time of first appearance of differentiating germ cell types are depicted above graphs; gon: gonocyte, spg: spermatogonia; early spc: early spermatocytes; late spc: late spermatocytes; RS: round spermatids; ES: elongating spermatids.

Candidate Homo sapiens genes, from OCR of the figure and alias matching: TGFB1, TGFB3, TGFB2
